dihydrosterigmatocystin (cpd24510) in ModelSEED biochemistry

formula C18H14O6, charge 0, mass 326.0; SMILES COc1cc2c(c3oc4cccc(O)c4c(=O)c13)[C@@H]1CCO[C@@H]1O2; InChIKey RHGQIWVTIHZRLI-DCXZOGHSSA-N

Synonyms: (3aR,12cS)-8-hydroxy-6-methoxy-1,2,3a,12c-tetrahydro-7H-furo[3',2':4,5]furo[2,3-c]xanthen-7-one; 2',3'-dihydrosterigmatocystin; 8-Hydroxy-6-methoxy-1,2,3aR,12cS-tetrahydro-7H-furo(3',2':4,5)furo(2,3-c)xanthen-7-one; DHST

KEGG C20445; MetaCyc CPD-4587; ChEBI 72677

Formed in:
- S-Adenosyl-L-methionine + dihydrodemethylsterigmatocystin <=> S-Adenosyl-homocysteine + H+ + dihydrosterigmatocystin (rxn25631, EC 2.1.1.109)
Consumed in:
- S-Adenosyl-L-methionine + dihydrosterigmatocystin <=> S-Adenosyl-homocysteine + H+ + dihydro-O-methylsterigmatocystin (rxn25632, EC 2.1.1.110)
- S-Adenosyl-L-methionine + dihydrosterigmatocystin <=> S-Adenosyl-homocysteine + H+ + Dihydromethylsterigmatocystin (rxn40144)